Reaction: hydroxymalonate + (E)-sinapoyl-CoA = (E)-sinapoyltartronate + CoA
Mass and charge balanced.
Compounds:
- hydroxymalonate (MNXM2238; chebi:17649), C3H2O5, charge -2, SMILES O=C([O-])C(O)C(=O)[O-]
- (E)-sinapoyl-CoA (MNXM953; chebi:57393), C32H42N7O20P3S, charge -4, SMILES COC1=CC(/C=C/C(=O)SCCNC(=O)CCNC(=O)[C@H](O)C(C)(C)COP(=O)([O-])OP(=O)([O-])OC[C@H]2O[C@@H](N3C=NC4=C3N=CN=C4N)[C@H](O)[C@@H]2OP(=O)([O-])[O-])=CC(OC)=C1O
- (E)-sinapoyltartronate (MNXM4825; chebi:57680), C14H12O9, charge -2, SMILES COC1=CC(/C=C/C(=O)OC(C(=O)[O-])C(=O)[O-])=CC(OC)=C1O
- CoA (MNXM727276; chebi:57287), C21H32N7O16P3S, charge -4, SMILES CC(C)(COP(=O)([O-])OP(=O)([O-])OC[C@H]1O[C@@H](N2C=NC3=C2N=CN=C3N)[C@H](O)[C@@H]1OP(=O)([O-])[O-])[C@@H](O)C(=O)NCCC(=O)NCCS

The same reaction in each source database:
- KEGG: Sinapoyl-CoA + Hydroxymalonate <=> CoA + Sinapoyltartronate
- MetaCyc: 2-hydroxymalonate + sinapoyl-CoA => sinapoyltartronate + coenzyme A
- Rhea: hydroxymalonate + (E)-sinapoyl-CoA = (E)-sinapoyltartronate + CoA
- ModelSEED: Sinapoyl-CoA + Tartronic acid = CoA + Sinapoyltartronate

Names: sinapoyl-CoA:2-hydroxymalonate O-(hydroxycinnamoyl)transferase; Sinapoyl-CoA:2-hydroxymalonate O-(hydroxycinnamoyl)transferase; R03965; hydroxycinnamoyl-coenzyme-A:tartronate hydroxycinnamoyltransferase; tartronate O-hydroxycinnamoyltransferase; tartronate sinapoyltransferase
EC numbers: 2.3.1.106 (tartronate O-hydroxycinnamoyltransferase)
Source identifiers: KEGG R03965, MetaCyc 2.3.1.106-RXN, Rhea 10952, ModelSEED rxn02787
MetaNetX MNXR108558
